carbamoyl phosphate(2-)
Type: small molecule
Organism: Homo sapiens
Identifier: CHEBI:58228

Curated causal relations that act on it:
- CAD (Multifunctional protein CAD) up-regulates the quantity of carbamoyl phosphate(2-) (small molecule) by chemical modification.
  Evidence (PMID 24332717; Homo sapiens): In animals, the first three reactions of the pathway are catalyzed by CAD, an 240 kDa multifunctional protein that combines glutamine-dependent carbamyl phosphate synthetase (GLNCPSase), aspartate transcarbamylase (ATCase), and dihydroorotase (DHOase) activities
- CPS1 (Carbamoyl-phosphate synthase [ammonia], mitochondrial) up-regulates the quantity of carbamoyl phosphate(2-) (small molecule) by chemical modification.
  Evidence (PMID 15096496; Homo sapiens): CPSase catalyzes the synthesis of carbamoyl phosphate from glutamine, bicarbonate, and two ATP molecules
- L-glutamine zwitterion (small molecule) up-regulates the quantity of carbamoyl phosphate(2-) (small molecule) as its precursor.
  Evidence (PMID 28552578; Homo sapiens): CAD is a 243 kDa polypeptide formed by the fusion of four enzymatic domains that initiate the de novo biosynthesis of pyrimidine nucleotides . The first two domains, glutaminase (GLN) and carbamoyl phosphate synthetase (CPS-II), initiate the pathway, catalyzing the formation of carbamoyl phosphate (CP) from bicarbonate, glutamine, and two ATP molecules. Next, the labile CP is partially channeled to the C-terminal aspartate transcarbamoylase (ATC) domain where it reacts with aspartate to form carbamoyl aspartate. Then, carbamoyl aspartate is condensated to dihydroorotate, the cyclic precursor of the pyrimidine ring, by the dihydroorotase (DHO), a Zn metalloenzyme fused between CPS and ATC domains.
  Evidence (PMID 15096496; Homo sapiens): CPSase catalyzes the synthesis of carbamoyl phosphate from glutamine, bicarbonate, and two ATP molecules
- hydrogencarbonate (small molecule) up-regulates the quantity of carbamoyl phosphate(2-) (small molecule) as its precursor.
  Evidence (PMID 28552578; Homo sapiens): CAD is a 243 kDa polypeptide formed by the fusion of four enzymatic domains that initiate the de novo biosynthesis of pyrimidine nucleotides . The first two domains, glutaminase (GLN) and carbamoyl phosphate synthetase (CPS-II), initiate the pathway, catalyzing the formation of carbamoyl phosphate (CP) from bicarbonate, glutamine, and two ATP molecules. Next, the labile CP is partially channeled to the C-terminal aspartate transcarbamoylase (ATC) domain where it reacts with aspartate to form carbamoyl aspartate. Then, carbamoyl aspartate is condensated to dihydroorotate, the cyclic precursor of the pyrimidine ring, by the dihydroorotase (DHO), a Zn metalloenzyme fused between CPS and ATC domains.
- CAD (Multifunctional protein CAD) down-regulates the quantity of carbamoyl phosphate(2-) (small molecule) by chemical modification.
  Evidence (PMID 28552578; Homo sapiens): CAD is a 243 kDa polypeptide formed by the fusion of four enzymatic domains that initiate the de novo biosynthesis of pyrimidine nucleotides . The first two domains, glutaminase (GLN) and carbamoyl phosphate synthetase (CPS-II), initiate the pathway, catalyzing the formation of carbamoyl phosphate (CP) from bicarbonate, glutamine, and two ATP molecules. Next, the labile CP is partially channeled to the C-terminal aspartate transcarbamoylase (ATC) domain where it reacts with aspartate to form carbamoyl aspartate. Then, carbamoyl aspartate is condensated to dihydroorotate, the cyclic precursor of the pyrimidine ring, by the dihydroorotase (DHO), a Zn metalloenzyme fused between CPS and ATC domains.